DDR2 (discoidin domain receptor tyrosine kinase 2)
Homo sapiens, PhosphoSitePlus regulatory sites

Protein type: EC 2.7.10.1; KINASE; Kinase, protein; Membrane protein, integral; Protein kinase, TK; Protein kinase, tyrosine (receptor)
UniProt: Q16832

Modified sites with a known effect (4):
- Y471 phosphorylation: EQGSNSTyDRIFPLR | function: molecular association, regulation | protein binding: SHC1 (induced) | PMID 11884411
- Y736 phosphorylation: FGMSRNLySGDYYRI | domain PK_Tyr_Ser-Thr | function: phosphorylation | note: Stimulates autophosphorylation.  Autophosphorylation induces Shc binding (site not determined). | PMID 16186108
- Y740 phosphorylation: RNLYSGDyYRIQGRA | domain PK_Tyr_Ser-Thr | function: phosphorylation | note: Stimulates autophosphorylation.  Autophosphorylation induces Shc binding (site not determined). | PMID 16186108
- Y741 phosphorylation: NLYSGDYyRIQGRAV | domain PK_Tyr_Ser-Thr | function: phosphorylation | note: Stimulates autophosphorylation.  Autophosphorylation induces Shc binding (site not determined). | PMID 16186108
